MNXR180465: Aromatic Amino Acid Transferase

Reaction: 2-oxoglutarate + phenylalanine = Chloroplast Phenylpyruvate + L-glutamate
Not balanced or not checked.
Compounds:
- 2-oxoglutarate (MNXM1368744; chebi:16810), C5H4O5, charge -2, SMILES O=C([O-])CCC(=O)C(=O)[O-]
- phenylalanine (MNXM741663; chebi:28044), C9H11NO2, charge 0, SMILES NC(CC1=CC=CC=C1)C(=O)O
- Chloroplast Phenylpyruvate (MNXM499380; seedM:cpd30003)
- L-glutamate (MNXM741173; chebi:29985), C5H8NO4, charge -1, SMILES [NH3+][C@@H](CCC(=O)[O-])C(=O)[O-]
EC numbers: 2.6.1.57 (aromatic-amino-acid transaminase)

The same reaction in each source database:
- ModelSEED rxn33963 (Aromatic Amino Acid Transferase; JM_Cre_310): L-Glutamate + Chloroplast Phenylpyruvate = 2-Oxoglutarate + Phenylalanine
